Relations of Homo sapiens GRIN2B in PhosphoSitePlus, through Pathway Commons

GRIN2B has its phosphorylation controlled by CAMK2A [PMID 11306676, 19086921, 19453375, 20353941, 21423658, 21768120 and 7 more]; DAPK1 [PMID 11306676, 19086921, 19453375, 20353941, 21423658, 21768120 and 7 more]; PRKACA [PMID 24431445]; PRKCA [PMID 11306676, 22179603, 34252035].
GRIN2B has its state changed by PRKACA [PMID 10433257, 24431445].